Pathway figure: PI3K/Akt pathway
Paper: The PI3K/Akt Pathway in Tumors of Endocrine Tissues. Helen Louise Robbins, et al. Front Endocrinol (Lausanne). 2015;6:188. PMC4707207, Figure 1
Possible Homo sapiens genes, matched automatically to the figure's text: PDK1, PDK2, IRS1, PTEN, GSK3B, TSC2, RHEB, MTOR, BCL2L11, CDKN1B

Caption: The PI3K/Akt pathway. Akt is recruited to the plasma membrane by phosphatidylinositol (3,4,5) trisphosphate (PIP3) produced from phosphatidylinositol (4, 5) bisphosphate (PIP2) by phosphatidylinositol 3-kinase (PI3K). PTEN is a phosphatase that promotes the reverse reaction. For activation, Akt is phosphorylated on Thr(308) by phosphoinositide-dependent kinase 1 (PDK1) and on Ser(473) primarily by the mTORC2 complex serving as PDK2. Upon full activation, Akt leaves the membrane and can adopt a nuclear or cytosolic localization. There are over 70 known molecular targets of the Akt kinase and the three targets believed to be the most important in carcinogenesis are shown. By phosphorylation of TSC2, Akt relieves its repressive effects on Rheb, resulting in downstream activation of the mTORC1 complex and enhanced RNA translation. GSK3β is a tumor suppressor, which targets a number of proliferation and survival regulators, including β-catenin and Mcl-1, and elevates activity of TSC2 [reviewed in Ref. ()]. The family of forkhead transcription factors, FoxO, upregulates genes controlling cell cycle arrest and apoptosis and is inhibited by Akt. Whereas GSK3β and TSC2 can be phosphorylated by p-Akt(Thr308) in cells, phosphorylation at Ser(473) is critical to inactivate FoxO proteins [reviewed in Ref. ()]. When these are phosphorylated they become transcriptionally inactive and subject to nuclear export. FoxO3A exhibits reduced nuclear expression in the majority of thyroid cancers in association with high levels of p-Akt(Ser473), and relevant FoxO3A downstream target genes have been identified in follicular rat thyroid cells () and subsequently in benign (FRTL-5) and malignant human thyrocytes (FTC-133) (), as the CDKN1B gene encoding cyclin-dependent kinase inhibitor, p27KIP1, and BCL2L11, encoding Bim, a pro-apoptotic member of the Bcl-2 family of proteins.
